MIR4516 (Homo sapiens): relations recorded in Comparative Toxicogenomics Database
Pathway Commons computed the links between genes from records about chemicals. Many just mean that two genes share a chemical or a treatment in the cited papers.

MIR4516 controls expression of RPL37 [PMID 27329587]; UBA52 [PMID 27329587].
MIR4516 is affected by Aluminum [PMID 27329587]; lead(0) [PMID 27329587]; methylisothiazolinone [PMID 31629900]; paracetamol [PMID 25092309, 28545106]; sodium arsenite [PMID 28972549, 29207610].